Activation, MAPK leads to Activation, FOXO
Key event relationship 3588, AOP-Wiki
Upstream event: Activation, MAPK
Downstream event: Activation, FOXO

Part of:
- DBDPE-induced DNA damage increase in liver leading to Non-alcoholic fatty liver disease via liver steatosis and inhibition of regeneration (AOP 591)